pseudouridine degradation

Organism: Arabidopsis thaliana
Source: AraCyc PMN 17

Reactions in order:
1. pseudouridine + ATP => H+ + pseudouridine 5'-phosphate + ADP (EC 2.7.1.83; PSEUDOURIDINE-KINASE-RXN)
   enzyme: pseudouridine kinase, encoded by AT1G49350
2. H2O + pseudouridine 5'-phosphate => D-ribofuranose 5-phosphate + uracil (EC 4.2.1.70; RXN0-5398)
   enzyme: pseudouridylate synthase, encoded by AT1G50510
   enzyme: pseudouridine synthase, encoded by AT3G57150

Genes (4): AT1G49350, AT1G50510, NAP57, AT1G20370

Identifier: PWY-6019
Pathway class: Purine Nucleotide Degradation
References: PMID 12581659, 4882030, 4334133, 4912525, 18591240

Summary:
Supporting evidence for this pathway in Arabidopsis thaliana col: This pathway is on the list of Accept-If-Predicted Pathways (AIPP) generated for the COMET project, which includes pathways that are present widely throughout the plant kingdom. The AIPP list contains pathways that are automatically accepted if they are predicted for any plant species database. However, AIPP pathways are not automatically imported into databases if they are not predicted by the Pathologic program. Summary from MetaCyc: A bewildering number of post-transcriptional modifications are introduced into cellular RNAs by different enzymes [PMID 12581659]. The most abundant post-transcriptional nucleobase modification in cellular RNAs is the isomerization of uridine to pseudouridine, which is carried out by the enzyme pseudouridine synthase in a reaction that does not require any cofactors. In pseudouridine uracil is bound to the to ribose through C5 rather than through N1 as is the case for uridine. The synthase severs the normal glycosidic C–N bond of uridine, flips the uracil moiety along its N3–C6 axis, and forms a glycosidic C-C bond with C5. Pseudouridine is one of few molecules that have a glycosidic C-C bond. Pseudouridine synthases belong to four different families, which are represented in Escherichia coli by the EG10454, EG11177, EG12609 and EG12044. The only sequence element that is absolutely conserved among the four families of enzymes is a catalytic aspartic acid [PMID 9425056, 11720289, 10428788]. Pseudouridylation is found in organisms from all kingdoms. Mammalian rRNA contains about 100 pseudouridines per ribosome, and tRNAs contain an average of 3 - 4 pseudouridines. While many eukaryotes possess the ability to degrade pseudouridine, mammals appear to have lost this ability, and pseudouridine is excreted in their urine. Pseudouridine has been shown to serve as a source of uracil for a strain of Escherichia coli that is deficient in pyrimidine synthesis [PMID 4882030]. It was shown that pseudouridine was first phosphorylated by a kinase to pseudouridine 5'-phosphate [PMID 4334133], followed by hydrolysis to D-ribose 5-phosphate and uracil [PMID 4912525]. The genes encoding these two enzymes have been discovered in Escherichia coli, a uropathogenic strain [PMID 18591240]. The genes were cloned, and the enzymes were purified and characterized, conforming the proposed function. Similar genes were found in the genomes of many bacteria and almost all eukaryotes [PMID 18591240].
